FAM153B (Homo sapiens): relations recorded in Comparative Toxicogenomics Database

FAM153B is affected by 4,4'-sulfonyldiphenol [PMID 33476716]; aflatoxin B1 [PMID 22100608, 27153756]; butan-1-ol [PMID 29432896]; butanal [PMID 26079696]; levonorgestrel [PMID 19074003]; methcathinone [PMID 22303338]; perfluorooctane-1-sulfonic acid [PMID 27153767]; silicon dioxide [PMID 23806026, 25895662]; testosterone undecanoate [PMID 19074003].